Pathway figure: Regulatory Mechanisms of Anthocyanin Biosynthesis in Apple and Pear
Paper: Regulatory Mechanisms of Anthocyanin Biosynthesis in Apple and Pear. Huimin Liu, et al. Int J Mol Sci. 2021 Aug;22(16):8441. PMC8395115, F3
Text mining of the figure suggests these Homo sapiens genes: PAM, LRIT1, SHCBP1, PTPRF, LYST

Caption: The biosynthetic pathway of anthocyanins/proanthocyanidins. PAL, phenylalanine ammonia lyase; C4H, cinnamate 4-hydroxylase; 4CL, 4-coumarate CoA ligase; CHS, chalcone synthase; CHI, chalcone isomerase; F3H, flavanone 3-hydroxylase; F3′H, flavonoid 3′ hydroxylase; F3′5′H, flavonoid 3′5′hydroxylase; FLS, flavonol synthase; DFR, dihydroflavonol 4-reductase; LAR, leucoanthocyanidin reductase; ANR, anthocyanidin reductase; ANS, anthocyanidin synthase; LDOX, leucoanthocyanidin dioxygenase; UFGT, UDP-galactose flavonoid 3-O-galactosyltransferase; OMT, O-methyl transferase; MT, methyltransferase.
